MNXR115784: COLCYD-RXN.c

Reaction: 4-carboxybenzaldehyde + NADH + H(+) = 4-carboxybenzyl alcohol + NAD(+)
Mass and charge balanced.
Compounds:
- 4-carboxybenzaldehyde (MNXM10176; chebi:189007), C8H5O3, charge -1, SMILES O=CC1=CC=C(C(=O)[O-])C=C1
- NADH (MNXM10; chebi:57945), C21H27N7O14P2, charge -2, SMILES NC(=O)C1=CN([C@@H]2O[C@H](COP(=O)([O-])OP(=O)([O-])OC[C@H]3O[C@@H](N4C=NC5=C4N=CN=C5N)[C@H](O)[C@@H]3O)[C@@H](O)[C@H]2O)C=CC1
- H(+) (MNXM1; mnx:PROTON), H, charge 1, SMILES [H+]
- 4-carboxybenzyl alcohol (MNXM10177; chebi:189046), C8H7O3, charge -1, SMILES O=C([O-])C1=CC=C(CO)C=C1
- NAD(+) (MNXM8; chebi:57540), C21H26N7O14P2, charge -1, SMILES NC(=O)C1=CC=C[N+]([C@@H]2O[C@H](COP(=O)([O-])OP(=O)([O-])OC[C@H]3O[C@@H](N4C=NC5=C4N=CN=C5N)[C@H](O)[C@@H]3O)[C@@H](O)[C@H]2O)=C1
EC numbers: 1.1.1.-; 1.1.1.M5

The same reaction in each source database:
- MetaCyc COLCYD-RXN: 4-carboxybenzyl alcohol + NAD+ <=> H+ + 4-carboxybenzaldehyde + NADH
- ModelSEED rxn19325 (COLCYD-RXN.c): NAD + 4-carboxybenzyl alcohol = NADH + H+ + 4-carboxybenzaldehyde
